Ligand: bupropion
Type: synthetic organic, approved drug

Targets:
1. DAT [SLC6A3] (inhibitor, inhibition, non-selective; pIC50 6.3; human; PMID 19821577)
2. NET [SLC6A2] (inhibitor, inhibition, non-selective; pKi 6.4; human; PMID 19442525)